Caption: Simplified flavonoid biosynthesis pathway model. PAL, phenylalanine ammonia-lyase; C4H, cinnamate-4-hydroxylase; 4CL, 4-coumarate: CoA ligase; CHS, chalcone synthase; CHI, chalcone isomerase; F3H, flavanone 3-hydroxylase; F3′H, flavonoid 3′-hydroxylase; FLS, flavonol synthase; DRF, dihydroflavonol 4-reductase; LDOX/ANS, leucoanthocyanidin dioxygenase/anthocyanidin synthase; 3GT, UDP-glucose: flavonoid 3-O-glycosyltransferase; FNS, flavone synthase; UGT, UDP-glycosyltransferase
Paper: Integrative physiological, metabolomic, and transcriptomic analyses provide new insights into potato drought stress response. Shunjuan Gao, et al. BMC Plant Biol. 2026;26(NA). PMC13107784, F5
Pathway figure: Simplified flavonoid biosynthesis pathway model
